Pathway figure: Network analysis of differentially expressed proteins (red symbols) involved in arteriogenesis
Paper: Collateral circulation. Wolfgang Schaper. Basic Res Cardiol. 2009 Jan;104(1):5-21. PMC2755790, F1
Candidate Homo sapiens genes, from OCR of the figure and alias matching: FN1, NOS2, NOS1, NOS3, EFNB2, RHOA, SRF, JUN, ABRA, DSTN

Caption: Network analysis of differentially expressed proteins (red symbols) involved in arteriogenesis. We performed a literature scan (Pathway Studio) in order to retrieve an extract of regulatory and interaction pathways. Different ligands and receptors act in concert leading to an activation of a variety of transcription factors and signalling pathways via the central players calcium and NO. Bold arrows indicate a fluid shear stress activated new pathway, which resulted from the molecular investigation of the shunt model. (FSS fluid shear stress, MCP-1 monocyte chemo-attractant protein, Dll1 delta-like1, JAG1 jagged1, VEGF vascular endothelial growth factor, FN1 fibronectin, Trpv4 transient receptor potential cation channel, subfamily V, member 4, NOS1 neuronal nitric oxide synthase, NOS2A inducible nitric oxide synthase, NOS3 endothelial nitric oxide synthase, ITGA5: αVβ3 Integrin, EFNB2 Ephrin B2, NO nitric oxide, KLF2 Krueppel-like factor2, SRF serum response factor, EGR1 early growth response1, RHOA ras homolog gene family, member A, CFL1 cofilin1, Abra actin binding Rho activator, Dream DRE antagonist modulator, TMSB4X thymosinβ4, Dstn destrin)
